Pathway figure: Epstein-Barr Virus BGLF4 Kinase Retards Cellular S-Phase Progression and Induces Chromosomal Abnormality
Paper: Epstein-Barr Virus BGLF4 Kinase Retards Cellular S-Phase Progression and Induces Chromosomal Abnormality. Yu-Hsin Chang, et al. PLoS One. 2012;7(6):e39217. PMC3387188, F7

Caption: BGLF4 induces premature chromosome condensation through activation of condensin and Topo II. The prophase-like chromosomes may cause abnormal DNA structure and micronucleus formation. In addition, BGLF4 elicits DNA damage signaling by phosphorylating TIP60. TIP60 is a histone acetyltransferase that regulates chromatin remodeling and the DNA damage response (DDR). Upon DNA double-stranded breakage, ATM kinase is acetylated by TIP60. The acetylation of ATM is essential for its autophosphorylation and activation. Therefore, BGLF4 is able to turn on DNA damage signaling in a TIP60/Chk2-dependent manner. Here we found that the exogenous expression of BGLF4 induces RB hyperphosphorylation at Ser780 and Ser612, which is an indicator of DNA damage signaling activation. Based on our observation that the RB-E2F1 complex does not dissociate and the E2F1-downstream cyclin D1 promoter and ZBRK1 activities are repressed upon BGLF4 expression, we propose that BGLF4-induced RB phosphorylation may be a downstream event of DDR. Because the DNA damage pathway is necessary for efficient EBV replication, BGLF4-induced RB phosphorylation is favorable for lytic cycle progression, while cellular DNA synthesis is blocked.
